AMP biosynthesis via de novo pathway in Streptococcus pyogenes serotype M3 (strain ATCC BAA-595 / MGAS315)

Class: Purine metabolism

Sub-pathway: AMP from IMP
Step 1 of 2: Adenylosuccinate synthetase, gene purA (SpyM3_0125), UniProt P0DD54, EC 6.3.4.4
  IMP + L-aspartate + GTP = N(6)-(1,2-dicarboxyethyl)-AMP + GDP + phosphate + 2 H(+) [RHEA:15753]
  Cofactors: Mg(2+)
  Location: Cytoplasm
  Function: Plays an important role in the de novo pathway of purine nucleotide biosynthesis. Catalyzes the first committed step in the biosynthesis of AMP from IMP.
  Evidence for the pathway: by sequence model
